Recognition of C. albicans by pattern recognition receptors
Innate immune cell response upon Candida albicans infection. Yulin Qin, et al. Virulence. 2016 Jul;7(5):512-526. PMC5026795, Figure 1

Recognition of C. albicans by pattern recognition receptors (PRRs). CLRs and TLRs are major membrane receptors for recognizing C. albicans. (A) Fungal recognition by dectin-1 can activate Syk, NFAT, ERK and NF-κB or trigger reactions through Raf-1 independent of Syk. The activation of dectin-1 results in the production of several inflammatory factors, including IL-2, IL-6, IL-10, TNF-α and COX2. (B) Dectin-1 collaborates with TLR2 in producing ROS and activating NLRP3 inflammasome that facilitates IL-1β maturation. (C) Dectin-2 and dectin-3 form a heterodimer to detect microbial infections and initiate Syk-mediated activation of NF-κB. FcRγ is recruited to help dectin-2 and mincle to activate intracellular signaling cascades. Dectin-3 is also demonstrated to associate with FcRγ. Both TLR2 and TLR4 are vital receptors for pro-inflammatory reactions mediated by MyD88 and Mal. (D) TLR2 binding enhances the amount of IL-10 and TGFβ (Tumor growth factor β) through the ERK-cFos pathway, which will cause immunesupression and the inhibition of pro-inflammatory signals. (E) TLR4 is efficient in mediating pro-inflammatory reactions, releasing IL-8, IL-12 and TNF. Besides individual effects, the combination of TLR1/TLR2 and TLR2/TLR6 will enhance the production of cytokines.

Candidate Homo sapiens genes, from OCR of the figure and alias matching: TLR2, TLR6, TLR4, SYK, TNF, IL4, IL1B, MAL
